Piperidines
Homo sapiens, Comparative Toxicogenomics Database, MeSH D010880

Piperidines analog results in decreased activity of protein:
- REN (PMID 18679781)

Piperidines analog binds to protein:
- SLC6A3 (PMID 12413863)

Interactions in context:
- Piperidines analog inhibits the reaction [CCL2 protein binds to CCR2 protein] (PMID 10770925)
- Piperidines analog inhibits the reaction [CCL2 protein results in increased uptake of Calcium] (PMID 10843593)
- Piperidines analog inhibits the reaction [CCL7 protein results in increased uptake of Calcium] (PMID 10843593)
- Piperidines analog binds to and results in decreased activity of CCR2 protein (PMID 10843593)
- Piperidines analog binds to and results in decreased activity of DRD2 protein (PMID 12413863)
- Piperidines analog binds to and results in decreased activity of DRD3 protein (PMID 12413863)
- Piperidines metabolite binds to and results in decreased activity of KCNH1 protein (PMID 17982510)

Effects on cell and tissue processes:
- Piperidines inhibits the reaction [Pilocarpine results in increased apoptotic process], in Skin, Fibroblasts (PMID 19927300)
